Pathway figure: Schematic representation for the effect of taVNS on CAP
Paper: Transcutaneous Vagus Nerve Stimulation Regulates the Cholinergic Anti-inflammatory Pathway to Counteract 1, 2-Dimethylhydrazine Induced Colon Carcinogenesis in Albino wistar Rats. Jitendra K. Rawat, et al. Front Pharmacol. 2019;10:353. PMC6536668, FIGURE 5
Automatic matches of the figure's words to Homo sapiens gene names (unchecked): HMGB1, TNF, FGFR3

Caption: Schematic representation for the effect of taVNS on CAP. Inflammatory/toxic substances invoke series of pro-inflammatory signals to bind with toll like receptors on the cellular membranes. Binding to the toll like receptors mediates the translocation of NFκB to nucleus and release of pro-inflammatory mediators. taVNS can facilitate the Ach release to act upon the α7nAchR receptor, which in turn inhibits the translocation of NFκB to nucleus and therefore curtails the inflammatory signaling.
